# Choline transporter-like protein 3 (gene SLC44A3, UniProt A5PK40, BMDBP02084)

Organism: Bos taurus
Type: enzyme

## Associated metabolites
Choline